Source: MiMeDB, the Microbial Metabolites Database

Reactions (main precursor => main product):
NAD => Niacinamide; enzyme: Arginine ADP-riboxanase OspC3; found in 6 microbes, among them Shigella flexneri, Escherichia coli, Chromobacterium violaceum; source RHEA

Reaction type: Arginine ADP-riboxanation